Organism: Thermomicrobium roseum (strain ATCC 27502 / DSM 5159 / P-2)

Member: Glucose-1-phosphate adenylyltransferase, gene glgC (trd_1259), UniProt B9L1J9, EC 2.7.7.27
  alpha-D-glucose 1-phosphate + ATP + H(+) = ADP-alpha-D-glucose + diphosphate [RHEA:12120]
  Evidence for the pathway: by sequence model

Pathway: glycogen biosynthesis (glycan biosynthesis) in Thermomicrobium roseum (strain ATCC 27502 / DSM 5159 / P-2).
